# probable enterotoxin B
KEGG ortholog K11060
Symbol: entB

## Functional classification
- KEGG Orthology (KO) > Brite Hierarchies > Protein families: signaling and cellular processes > Bacterial toxins
- Bacterial toxins > Not specified > Enterotoxin

## References
- Abe K et al. Effects of depletion of RNA-binding protein Tex on the expression of toxin genes in Clostridium perfringens. Biosci Biotechnol Biochem 74:1564-71 (2010) doi:10.1271/bbb.100135
